A biochemical reaction

Equation
Isochorismate <=> Salicylate + Pyruvate

Compounds
Pyruvate (C00022, C3H4O3)
Salicylate (C00805, C7H6O3)
Isochorismate (C00885, C10H10O6)

Substrate-product pairs
Salicylate / Isochorismate (RC01549)
Pyruvate / Isochorismate (RC02148)

Pathways
Biosynthesis of siderophore group nonribosomal peptides (map01053)
Biosynthesis of secondary metabolites (map01110)

Name of this reaction: isochorismate pyruvate-lyase (salicylate-forming)
KEGG reaction R06602

Enzymes
isochorismate lyase (EC 4.2.99.21)

Orthologs
salicylate synthetase (mbtI, irp9, K04781)
isochorismate pyruvate lyase (pchB, K04782)

Cross-references
RHEA: 27877
